BACH1-IT2 (Homo sapiens): relations recorded in Comparative Toxicogenomics Database

BACH1-IT2 is affected by Lactic Acid [PMID 30851411].